Organism: Bacillus clausii KSM-K16
Source: RegPrecise 3
Regulator type: RNA regulatory element
Size: 2 genes in 1 operons
Method: comparative genomics reconstruction; positions are relative to the first gene's start codon

Regulated operons:
- hisS-aspS. Element: TAAAACCAATGATAA... at -274 (score 120). Genes: hisS (ABC1576): Histidyl-tRNA synthetase (EC 6.1.1.21); aspS (ABC1577): Aspartyl-tRNA synthetase (EC 6.1.1.12).

Regulon: T-box(Asn) regulon
Biological process: Amino acid metabolism
Effector: Asn-tRNA
Regulator family: RF00230
Regulog: T-box(Asn) - Bacillales
